pancreas morphogenesis enabled by crb2b and lama1 (D. rerio)
Organism: Danio rerio
Type: Gene Ontology causal activity model
Gene products: crb2b, lama1

Activities:
1. activity of crb2b [mutant phenotype: PMID 33544077]
   is causally upstream of or within pancreas morphogenesis [mutant phenotype: PMID 33544077]

2. activity of crb2b [mutant phenotype: PMID 33544077]
   is causally upstream of or within regulation of type B pancreatic cell development [mutant phenotype: PMID 33544077]

3. activity of lama1 [mutant phenotype: PMID 33544077]
   is causally upstream of or within pancreas morphogenesis [mutant phenotype: PMID 33544077]

4. activity of lama1 [mutant phenotype: PMID 33544077]
   is causally upstream of or within regulation of type B pancreatic cell development [mutant phenotype: PMID 33544077]